S-Adenosylhomocysteine
Pimephales promelas, Comparative Toxicogenomics Database, MeSH D012435

Effects on cell and tissue processes:
- [N-(1,3-dimethylbutyl)-N'-phenyl-p-phenylenediamine quinone affects S-adenosylhomocysteine metabolic process] which results in decreased abundance of S-Adenosylhomocysteine, in Gills (PMID 37451416)
- [N-(1,3-dimethylbutyl)-N'-phenyl-p-phenylenediamine quinone affects S-adenosylhomocysteine metabolic process] which results in increased abundance of S-Adenosylhomocysteine, in Liver (PMID 37451416)
